Phosphocarrier protein NPr (ptsO, b3206, UniProt P0A9N0); also called Nitrogen-related HPr

Organism: Escherichia coli K-12 MG1655
Location: Cytoplasm (Probable)
General function: Carbohydrate transport and metabolism
Specific function: Component of the phosphoenolpyruvate-dependent nitrogen- metabolic phosphotransferase system (nitrogen-metabolic PTS), that seems to be involved in regulating nitrogen metabolism. The phosphoryl group from phosphoenolpyruvate (PEP) is transferred to the phosphoryl carrier protein NPr by enzyme I-Ntr. Phospho-NPr then transfers it to EIIA-Ntr. Could function in the transcriptional regulation of sigma-54 dependent operons in conjunction with the NPr (ptsO) and EIIA-Ntr (ptsN) proteins

Pathways:
Phosphotransferase system (PTS) (ec02060)

Gene Ontology:
Function: cation transmembrane transporter activity; cation:sugar symporter activity; ion transmembrane transporter activity; solute:cation symporter activity; substrate-specific transmembrane transporter activity; sugar:hydrogen symporter activity; transmembrane transporter activity; transporter activity
Process: carbohydrate transport; establishment of localization; phosphoenolpyruvate-dependent sugar phosphotransferase system; transport

References:
PMID 9278503, PMID 16738553, PMID 8025669, PMID 7876255